Reaction: (9Z)-hexadecenoate (MNXM1107900) + 1-hexadec-9-enoyl-sn-glycerol 3-phosphate (MNXM91047) = 1,2-dihexadec-9-enoyl-sn-glycerol 3-phosphate (MNXM90510) + H2O (WATER)
Not balanced or not checked.
Compounds:
- (9Z)-hexadecenoate (MNXM1107900; chebi:32372), C16H29O2, charge -1, SMILES CCCCCC/C=C\CCCCCCCC(=O)[O-]
- 1-hexadec-9-enoyl-sn-glycerol 3-phosphate (MNXM91047; biggM:1hdec9eg3p)
- 1,2-dihexadec-9-enoyl-sn-glycerol 3-phosphate (MNXM90510; biggM:pa161), C35H64O8P, charge -1, SMILES CCCCCCC=CCCCCCCCC(=O)OCC(COP(=O)([O-])O)OC(=O)CCCCCCCC=CCCCCCC
- H2O (WATER; mnx:WATER), H2O, charge 0, SMILES [H]O[H]

The same reaction in each source database:
- BiGG: 1-hexadec-9-enoyl-sn-glycerol 3-phosphate + H+ + Hexadecenoate (n-C16:1) = H2O H2O + 1,2-dihexadec-9-enoyl-sn-glycerol 3-phosphate

Names: Phospholipase A2 (phosphatidate, n-C16:1) (periplasm)

Source identifiers: BiGG PLIPA2A161pp
MetaNetX MNXR102993
